Paranoia
Organism: Homo sapiens
Source: DisGeNet, disease

Members (11):
1. AKR1C4, DBH, DNAH8, HLA-A, HLA-DRB4, HSD3B2, ICE2, MANEA, SLC6A3, TCF4, TYK2